An enzyme

[Reaction]
* kanosamine 6-phosphate + 2-oxoglutarate = 3-dehydro-D-glucose 6-phosphate + L-glutamate

[Reactions in KEGG]
* Kanosamine 6-phosphate + 2-Oxoglutarate <=> 3-Dehydro-D-glucose 6-phosphate + L-Glutamate (R10698)

[Substrates]
* kanosamine 6-phosphate; 2-oxoglutarate

[Products]
* 3-dehydro-D-glucose 6-phosphate; L-glutamate

[Pathways]
* Biosynthesis of various antibiotics (map00998)
* Metabolic pathways (map01100)
* Biosynthesis of secondary metabolites (map01110)

The enzyme described above: 3-dehydro-glucose-6-phosphate---glutamate transaminase
EC 2.6.1.104
Class: Transferases > Transferring nitrogenous groups > Transaminases
Systematic name: kanosamine 6-phosphate:2-oxoglutarate aminotransferase
Also called: 3-oxo-glucose-6-phosphate:glutamate aminotransferase; ntdA (gene name)

[Comment]
* A pyridoxal-phosphate protein. The enzyme, found in the bacterium Bacillus subtilis, is involved in a kanosamine biosynthesis pathway.

[Orthologs]
* 3-dehydro-glucose-6-phosphate---glutamate transaminase (ntdA, K18653)

[History]
* EC 2.6.1.104 created 2014

[References]
* van Straaten KE et al. Purification, crystallization and preliminary X-ray analysis of NtdA, a putative  pyridoxal phosphate-dependent aminotransferase from Bacillus subtilis. Acta Crystallogr Sect F Struct Biol Cryst Commun 65:426-9 (2009) PMID:19342798
* Vetter ND et al. A previously unrecognized kanosamine biosynthesis pathway in Bacillus subtilis. J Am Chem Soc 135:5970-3 (2013) PMID:23586652
